# Acaca, acetyl-Coenzyme A carboxylase alpha (Mus musculus)

Lipid-related gene in the LIPID MAPS Proteome Database (LMP006580). Gene ID 107476. UniProt Q5SWU9.

Synonyms: A530025K05Rik; Acac; Acc1; Gm738
Map Location: 11 C 11
Catalytic Activity: ATP + acetyl-CoA + HCO(3)(-) = ADP + phosphate + malonyl-CoA. {ECO:0000250 UniProtKB:P11497, ECO:0000269 PubMed:20952656}.
Catalytic Activity: ATP + biotin-[carboxyl-carrier-protein] + CO(2) = ADP + phosphate + carboxy-biotin-[carboxyl-carrier- protein].
Cofactor: Name=biotin; Xref=ChEBI:CHEBI:57586; Evidence= ; Note=Biotin. ;
Cofactor: Name=Mn(2+); Xref=ChEBI:CHEBI:29035; Evidence= ; Note=Binds 2 manganese ions per subunit. ;
Enzyme Regulation: By phosphorylation (By similarity). Activity is increased by oligomerization. Citrate and MID1IP1 promote oligomerization.
Function: Catalyzes the rate-limiting reaction in the biogenesis of long-chain fatty acids. Carries out three functions: biotin carboxyl carrier protein, biotin carboxylase and carboxyltransferase (By similarity).
Pathway: Lipid metabolism; malonyl-CoA biosynthesis; malonyl-CoA from acetyl-CoA: step 1/1.
Ptm: Phosphorylation on Ser-1262 is required for interaction with BRCA1.
Similarity: Contains 1 ATP-grasp domain. {ECO:0000255 PROSITE- ProRule:PRU00409}.
Similarity: Contains 1 biotin carboxylation domain.
Similarity: Contains 1 biotinyl-binding domain.
Similarity: Contains 1 carboxyltransferase domain.
Subcellular Location: Cytoplasm {ECO:0000269 PubMed:12360400, ECO:0000269 PubMed:20952656}.
Subunit: Monomer, homodimer, and homotetramer. Can form filamentous polymers. Interacts in its inactive phosphorylated form with the BRCT domains of BRCA1 which prevents ACACA dephosphorylation and inhibits lipid synthesis. Interacts with MID1IP1; interaction with MID1IP1 promotes oligomerization and increases its activity. {ECO:0000269 PubMed:12360400, ECO:0000269 PubMed:20952656}.
GO function: acetyl-CoA carboxylase activity (IDA); ATP binding (IEA); biotin carboxylase activity (IEA); metal ion binding (IEA)
GO process: acetyl-CoA metabolic process (IDA); fatty acid biosynthetic process (IDA); lipid homeostasis (IMP); lipid metabolic process (IMP); malonyl-CoA biosynthetic process (IEA); multicellular organismal protein metabolic process (IMP); protein homotetramerization (IDA); tissue homeostasis (IMP)
GO component: cytosol (IDA); extracellular vesicular exosome (IEA); mitochondrion (IDA)
Domains: ATP-grasp fold; ATP-grasp fold, subdomain 1; ATP-grasp fold, subdomain 2; Acetyl-CoA carboxylase, central domain; Acetyl-coenzyme A carboxyltransferase, C-terminal; Acetyl-coenzyme A carboxyltransferase, N-terminal; Biotin carboxylase, C-terminal; Biotin carboxylation domain; Biotin-binding site; Biotin/lipoyl attachment; Carbamoyl-phosphate synthase, large subunit, N-terminal; Carbamoyl-phosphate synthetase large subunit-like, ATP-binding domain; Carboxyl transferase; ClpP/crotonase-like domain; Pre-ATP-grasp domain; Rudiment single hybrid motif; Single hybrid motif